eIF2 subunit complex (eIF2 subunit complex [cytosol])
Signalling relations curated in SPIKE. Organism: Homo sapiens.
Generated from Reactome eIF2_subunit_complex__cytosol_1

The International Journal of Biochemistry & Cell Biology 31 (1999) 25-29

- Complex with members: EIF2S1, EIF2S3, EIF2S2